Caption: Organization of the vegetative SAM and the pathways controlling their activity in maize as a cereal model. A) The SAM is organized into discrete, functional domains, shown on the schematic on the left. Color-coded is a list of genes (see text for details) whose expression corresponds to functionally distinct domains in the SAM. Abbreviations: CZ, central zone; L1, epidermal layer; L2, inner cell layers; OC, putative organizing center; P0, incipient primordium; P1, primordium; PZ, peripheral zone. B) Simplified view of CLE-peptide mediated regulation of meristem activity. Multiple CLE-peptides are perceived by Leucine-Rich Repeat CLAVATA receptors and often negatively regulate WOX gene expression. C) Overview of the hormonal regulation of SAM homeostasis (see text for gene names). The schematic depicts known interactions between CK and auxin signaling pathways during SAM regulation. Red arrows represent metabolic pathways, while black arrows represent genetic interactions (full, validated interaction; dotted, putative interaction)
Paper: How meristems shape plant architecture in cereals—Cereal Stem Cell Systems (CSCS) Consortium. Thomas Dresselhaus, et al. Plant Cell. 2025 Jul;37(7). PMC12290889, F2
Pathway figure: Organization of the vegetative SAM and the pathways controlling their activity in maize as a cereal model
